Reaction: CMP + a ganglioside GT1a (d18:1(4E)) = CMP-N-acetyl-beta-neuraminate + N-acetylneuraminosyl-D-galactosyl-N-acetyl-D-galactosaminyl-(N-acetylneuraminosyl)-D-galactosyl-D-glucosylceramide dianion
Not balanced or not checked.

The same reaction in each source database:
- BiGG: H+ + CMP C9H12N3O8P + GT1a = CMP-N-acetylneuraminate + N-acetylneuraminosyl-D-galactosyl-N-acetyl-D-galactosaminyl-(N-acetylneuraminosyl)-D-galactosyl-D-glucosylceramide dianion

Names: Beta-galactoside alpha-2,3-sialyltransferase

Source identifiers: BiGG ST8SIA53g_cho
MetaNetX MNXR104585
